MNXR116709: salicylate:CoA ligase (AMP-forming)

Reaction: diphosphate (MNXM11) + 2-hydroxybenzoyl-5'-AMP (MNXM7760) = H(+) (MNXM1) + ATP (MNXM3) + salicylate (MNXM730078)
Mass and charge balanced.
Compounds:
- diphosphate (MNXM11; chebi:33019), HO7P2, charge -3, SMILES [H]OP(=O)([O-])OP(=O)([O-])[O-]
- 2-hydroxybenzoyl-5'-AMP (MNXM7760; chebi:86458), C17H17N5O9P, charge -1, SMILES NC1=NC=NC2=C1N=CN2[C@@H]1O[C@H](COP(=O)([O-])OC(=O)C2=C(O)C=CC=C2)[C@@H](O)[C@H]1O
- H(+) (MNXM1; mnx:PROTON), H, charge 1, SMILES [H+]
- ATP (MNXM3; chebi:30616), C10H12N5O13P3, charge -4, SMILES NC1=NC=NC2=C1N=CN2[C@@H]1O[C@H](COP(=O)([O-])OP(=O)([O-])OP(=O)([O-])[O-])[C@@H](O)[C@H]1O
- salicylate (MNXM730078; chebi:30762), C7H5O3, charge -1, SMILES O=C([O-])C1=C(O)C=CC=C1
EC numbers: 6.2.1.61 (salicylate--[aryl-carrier protein] ligase); 6.2.1.65 (salicylate--CoA ligase)

The same reaction in each source database:
- KEGG R12640 (salicylate:CoA ligase (AMP-forming)): ATP + Salicylate <=> (Salicyl)adenylate + Diphosphate
- MetaCyc RXN-11113: H+ + salicylate + ATP => (salicyl)adenylate + diphosphate
- Rhea 46704: salicylate + ATP + H(+) = 2-hydroxybenzoyl-5'-AMP + diphosphate
- ModelSEED rxn21406 (RXN-11113.c): ATP + SALC = PPi + salicylate-adenylate
